MNXR193239: reaction in the MetaNetX namespace

Reaction: 3,8,9,10-tetrahydroxy-6-methyl-1,4-dihydroanthracen-1-one + Acceptor = emodin + a reduced two electron carrier
Not balanced or not checked.
Compounds:
- 3,8,9,10-tetrahydroxy-6-methyl-1,4-dihydroanthracen-1-one (MNXM1115095; chebi:150020), C15H12O5, charge 0, SMILES CC1=CC2=C(C(O)=C1)C(O)=C1C(=O)C=C(O)CC1=C2O
- Acceptor (MNXM8975; keggC:C00028)
- emodin (MNXM11485; chebi:77659), C15H9O5, charge -1, SMILES CC1=CC2=C(C(=O)C3=C(C=C([O-])C=C3O)C2=O)C(O)=C1
- a reduced two electron carrier (MNXM36; metacycM:Donor-H2), H4*, charge 0, SMILES [H][*]([H])([H])[H]

The same reaction in each source database:
- MetaCyc RXN-21588: emodin + a reduced two electron carrier + H+ => 3,8,9,10-tetrahydroxy-6-methyl-1,4-dihydroanthracen-1-one + an oxidized electron carrier
